# FSHR-YWHAQ complex

Organism: Homo sapiens
Source: CORUM
Cell line: HEK 293/FSHR cells
Purification: coimmunoprecipitation
Reference: PMID 15196694

Human granulosa cells, the site of FSHR expression in the ovary, were found to contain 14-3-3tau. Importantly, 14-3-3tau co-immunoprecipitated with FSHR stably expressed in HEK 293 cells. Its association with FSHR was follitropin-dependent. Over-expression of 14-3-3tau resulted in a modest decrease of follitropin-induced cAMP accumulation (PMID: 15196694).

Subunits (2):
- FSHR (follicle stimulating hormone receptor): Follicle-stimulating hormone receptor
- YWHAQ (tyrosine 3-monooxygenase/tryptophan 5-monooxygenase activation protein theta): 14-3-3 protein theta

Functions: G protein-coupled receptor signaling pathway; follicle-stimulating hormone signaling pathway
